Signaling in podocyte apoptosis
Signaling in Regulation of Podocyte Phenotypes. Peter Y. Chuang, et al. Nephron Physiol. ;111(2):p9-15. PMC2881215, F1

Signaling in podocyte apoptosis. Activation of p38 and TGF-β signaling pathways leads to the apoptosis of podocytes. TGF-β is activated in podocytes by reactive oxygen species (ROS), which are known to accumulate in podocytes exposed to advanced glycation end products and hyperglycemia. The level of TGF-β is increased in injured kidneys of several chronic kidney diseases. TGF-β increases the expression of proapoptotic genes by activating transcription factors such as NF- κ B and p53. Disruption of the PINCH-1-integrin-linked kinase and α-parvin complex (PIP) by TGF-β activates p38 []. Phosphorylation of p38 leads to the activation of the apoptosis machinery in podocytes. Advanced glycation end products (AGE) activate p38 and trigger the apoptosis of podocytes in a FOXO4-dependent manner []. AGE also reduces AKT phosphorylation. Activation of the PI3K/AKT pathway by nephrin/CD2AP, darbepoetin-α, and glialderived neurotrophic factor (GDNF) protects podocytes from apoptosis.

Possible Homo sapiens genes, matched automatically to the figure's text: CD2AP, GDNF, NOTCH1
